Automatic matches of the figure's words to Homo sapiens gene names (unchecked): BAX, CHUK, IKBKB, IKBKG, IL6, BCL2

Caption: GSPE induced apoptosis in ECA109 cells via NF-κB signaling.
Paper: Grape Seed Proanthocyanidin Extract Inhibits Human Esophageal Squamous Cancerous Cell Line ECA109 via the NF-κB Signaling Pathway. Fangming Guo, et al. Mediators Inflamm. 2018;2018:3403972. PMC6311955, F10
Pathway figure: GSPE induced apoptosis in ECA109 cells via NFKB signaling
